# Clebopride (USAN)
KEGG drug D03534
Also called: Cleboril (TN)

Properties
Formula: C20H24ClN3O2
Exact mass: 373.1557
Mol weight: 373.87

Efficacy
Anti-emetic, Prokinetic, Dopamine receptor antagonist

Targets
DRD2

Pathways of the targets
Neuroactive ligand-receptor interaction (hsa04080)
Dopaminergic synapse (hsa04728)

Interactions
Drug interaction

Class
Neuropsychiatric agent
DG01478  Dopamine antagonist
DG01474  Dopamine D2-receptor antagonist
Gastrointestinal agent
DG01763  Propulsive
DG01762  Antiemetic
DG01783  Benzamide type antiemetic

Classification
Anatomical Therapeutic Chemical (ATC) classification > A ALIMENTARY TRACT AND METABOLISM > A03 DRUGS FOR FUNCTIONAL GASTROINTESTINAL DISORDERS > A03F PROPULSIVES > A03FA Propulsives > A03FA06 Clebopride
Drug groups > Neuropsychiatric agent > DG01478  Dopamine antagonist > DG01474  Dopamine D2-receptor antagonist > DG00059  Clebopride
Drug groups > Gastrointestinal agent > DG01763  Propulsive > DG00059  Clebopride
Drug groups > Gastrointestinal agent > DG01762  Antiemetic > DG01783  Benzamide type antiemetic > DG00059  Clebopride
Target-based classification of drugs > G Protein-coupled receptors > Rhodopsin family > Dopamine > DRD2

Comment
Benzamide derivative
ATC code: A03FA06
Chemical structure group: DG00059

Cross-references
CAS: 55905-53-8
PubChem: 17397666
LigandBox: D03534
NIKKAJI: J11.081G
